Glycogen biosynthesis in Novosphingobium aromaticivorans (strain ATCC 700278 / DSM 12444 / CCUG 56034 / CIP 105152 / NBRC 16084 / F199)

Class: Glycan biosynthesis

Member: Glycogen synthase, gene glgA (Saro_1656), UniProt Q2G7S7, EC 2.4.1.21
  [(1->4)-alpha-D-glucosyl](n) + ADP-alpha-D-glucose = [(1->4)-alpha-D-glucosyl](n+1) + ADP + H(+) [RHEA:18189]
  Function: Synthesizes alpha-1,4-glucan chains using ADP-glucose.
  Evidence for the pathway: by sequence model
Member: 1,4-alpha-glucan branching enzyme GlgB, gene glgB (Saro_1658), UniProt Q2G7S5, EC 2.4.1.18
  Transfers a segment of a (1->4)-alpha-D-glucan chain to a primary hydroxy group in a similar glucan chain.
  Evidence for the pathway: by sequence model
Member: Glucose-1-phosphate adenylyltransferase, gene glgC (Saro_1657), UniProt Q2G7S6, EC 2.7.7.27
  alpha-D-glucose 1-phosphate + ATP + H(+) = ADP-alpha-D-glucose + diphosphate [RHEA:12120]
  Evidence for the pathway: by sequence model
